# butyrate
Type: small molecule
Organism: Homo sapiens
Identifier: CHEBI:17968

Targets:
1. butyrate (small molecule) up-regulates the quantity of butyryl-CoA(4-) (small molecule) as its precursor. PMID 40953271